IFN-Alpha-driven pDC-B cells crosstalk leading to antibody production in response to viral infection
Type I IFN-dependent antibody response at the basis of sex dimorphism in the outcome of COVID-19. Lucia Gabriele, et al. Cytokine Growth Factor Rev. 2021 Apr;58:66-74. PMC7543933, F2

IFN-α-driven pDC-B cells crosstalk leading to antibody production in response to viral infection. Upon virus encounter, pDCs activate TLR7/MyD88 pathway that leads to IRF7-mediated first wave of IFN-I production (mainly IFN-β/IFN-α4) and IRF-5-dependent secretion of inflammatory cytokines (i.e. IL-1β, TNF-α, IL-6), respectively. IFN-I early response activates an IFN-mediated feedback amplification signaling leading to a second massive production of IFN-α. In the context of a direct CD40 stimulation, IFN-α induces activation of B cells that in the presence of IL-6 differentiate into Ig producing plasma cells. Two negative feedback signals limit the production of IFN-α. One is triggered by IL-1b-mediated SOCS1 activation targeting IRF-7; the other is mediated by IFN-α itself, that induce immature B cells to differentiate into IL-10 producing regulatory B-cells capable to turn off pDCs. In the context of female cells the biallelic expression of TLR7 may determine a more rapid and considerable production of IFN-α, thus preferentially leading to plasma cell differentiation and antibody secretion.

Possible Homo sapiens genes, matched automatically to the figure's text: PDC, TLR7, MYD88, IRAK4, IRAK1, IRF5, IFNA4, IL1B, CD40
Possible Mus musculus genes, matched automatically to the figure's text: Pdc, Tlr7, Myd88, Irak4, Irak1, Irf7, Irf5, Ifna4, Il1b, Ifna, Cd40
